# Alphabaculovirus/Betabaculovirus ADP-ribose diphosphatase
KEGG ortholog K26448
Symbol: ORF38
EC: 3.6.1.13

Functional classification:
- KEGG Orthology (KO) > Brite Hierarchies > Viral protein families > Viral proteins
- Enzymes > 3. Hydrolases > 3.6  Acting on acid anhydrides > 3.6.1  In phosphorus-containing anhydrides > 3.6.1.13  ADP-ribose diphosphatase
- Viral proteins > dsDNA viruses > Autographa californica nuclear polyhedrosis virus

Cross-references:
- GO: 0047631

References:
- Ge J et al. AcMNPV ORF38 protein has the activity of ADP-ribose pyrophosphatase and is important for virus replication. Virology 361:204-11 (2007) PMID:17174373
